Curated chemical-gene interactions, Comparative Toxicogenomics Database
Organism: Homo sapiens

The compound results in increased expression of mRNA:
- ABHD5, ABI1, ABL2, ACTA1, ADAMTS1, ADAMTS2, ADM, AFF4, AHR, AKIRIN2, AKR1C1, ANKRD10, ANKRD37, ARC, AREG, ARF1, ARG2, ARID5B, ARL5B, ARL6IP1, ARRDC2, ARRDC3, ARRDC4, ASB7, ATF3, ATOSA, AZIN1, B3GNT2, BACH1, BAG3, BAMBI, BCL10, BIK, BRD2, BTG1, BTN2A3P, C1orf52, C21orf91, C3orf52, CA2, CABP7, CBX4, CCDC112, CCDC126, CCDC6, CCL26, CCN2, CCN3, CCNL1, CCNT2, CD55, CD86, CDKN1A, CDKN1C, CDV3, CDYL2, CEBPA, CHIC2, CITED2, CLK1, CLU, CPEB4, CREBRF, CREM, CRYAB, CSRNP1, CSRP2, CXCL2, CXCL3, CXCL8, CXCR4, CYB561D1, CYLD, DAPP1, DDIT3, DDX24, DDX3X, DEFB103B, DEPDC7, DHRS9, DLL1, DLX2, DNAJA4, DNAJB4, DNAJB9, DNAJC3, DOCK3, DRICH1, DUSP1, DUSP10, DUSP2, DUSP5, DUSP6, DUSP8, EAF1, EAF2, EDN1, EFNB1, EFNB2, EGR1, EGR2, EGR4, EID3, EIF4A2, EIF5A2, ENTPD7, EPC1, ERO1B, ERRFI1, ETS1, EWSR1, FAM209A, FAM222A, FAM53C, FAM90A1, FAR1, FBXO30, FBXO32, FEM1C, FERMT2, FGFR1OP2, FICD, FLCN, FNIP1, FOS, FOSB, FRG2, GABPB1, GADD45A, GADD45B, GADD45G, GAN, GAS5, GCC2, GCLM, GCNA, GDF15, GEM, GJC2, GLS, GLUL, GNA13, GPAT3, GRPEL2, GTF2B, GTF3C4, H2AC18, H2AC21, H2AC7, H2AC8 (PMID 23370395)
- H3C11, H3C15, H3C2, H3C3, H3C8, H4C11, H4C8, HBEGF, HBP1, HCLS1, HES1, HLX, HMGCS1, HMOX1, HRH1, HSP90AB1, HSPA1A, HSPA1L, HSPA2, HSPA6, HSPA8, HSPH1, HTRA3, ID2, ID3, IER2, IFIT2, IFRD1, IL10RA, IL11, IL13RA2, IL6R, IL6ST, ING1, INHBA, IRS2, IRX5, JAG1, JMJD1C, JUNB, KBTBD8, KDM4B, KIF5B, KLF11, KLF2, KLF4, KLF5, KLF6, KLHDC10, KLHL11, KLHL21, KPNA4, LARP4, LIMS3, LIPG, LMAN1, LRRC2, LSMEM1, LTB, MAFB, MAFF, MAFG, MAP1LC3B, MAP3K8, MAPRE1, MARCHF7, MCL1, MED26, MFSD2A, MIR22HG, MMP1, MMP3, MSX1, MSX2P1, MXD1, MYLIP, NAA30, NACC2, NAP1L2, NDRG1, NEDD4L, NOCT, NR1D1, NR1D2, NR4A1, NR4A2, NR4A3, NUS1, NXF1, OASL, ODC1, OSGIN1, OVOL1, PANX1, PELI1, PGF, PGM2L1, PHLDA1, PHLDA2, PIGA, PIK3R3, PLAGL1, PLEKHO2, PMAIP1, PNPLA8, PPFIBP1, PPP1R15A, PPP1R2, PPP6R1, PRDM2, PRKAA1, PTBP3, PTGER4, PTP4A1, PTPN21, PTPRE, PTX3, QSER1, RAB11FIP1, RAB21, RAB8B, RABGEF1, RABGGTB, RASD1, RASL11B, RBM22, RBM33, RELB, RESF1, RGPD5, RGS2, RHOB, RIT1, RLF, RLIM, RMND5A, RND3, RNMT, RORA, RPA4, RPS2, RRAD, RSRC2, RSRP1, RUNX1, RYBP, SAA1, SAMD8, SAT1, SDCBP (PMID 23370395)
- SDE2, SECISBP2L, SELENOK, SELENOS, SENP5, SERINC1, SERPINB8, SERPINH1, SERTAD1, SETX, SFPQ, SGMS2, SIRT1, SLC22A23, SLC25A25, SLC25A33, SLC30A7, SLC6A13, SLFN5, SLU7, SMG1, SMOX, SNAI1, SNHG1, SNHG12, SNHG5, SNHG7, SNIP1, SOCS1, SOST, SOX8, SPAG9, SPANXA1, SPANXD, SPMIP6, SPRY2, SPSB1, SPTY2D1, SRSF6, STK17B, STK38L, TAF1D, TBX2, TBX3, TENT5A, TENT5C, TES, TFPI, THBD, TLE3, TM4SF1, TMED5, TMEM170A, TMEM88, TNFRSF10B, TNFSF9, TNNT2, TOB1, TPM4, TRIB1, TRIM36, TRIM43, TSPYL2, TUBB3, TUBGCP3, TUFT1, UBE2D1, UBFD1, UBQLN1, UGDH, UNC5B, USP36, VASN, VCPIP1, VCX, VCX2, VCX3A, VEGFA, VPS18, VWCE, WWTR1, YRDC, YTHDF1, YTHDF3, ZBTB43, ZC3HAV1, ZFAND2A, ZFAND5, ZFAS1, ZFP36, ZFP36L1, ZFY, ZNF10, ZNF222, ZNF317, ZNF432, ZNF473, ZNF614, ZNF77 (PMID 23370395)
- CYP1A1, CYP1A2, CYP3A4, GPX1, MTOR (PMID 35605793)
- PPARG (PMID 15961301)
- PTGS2 (PMID 12672646)

The compound results in decreased expression of mRNA:
- ABCA1, ADAMTSL4, ADGRF1, ADORA1, ALDH1A3, AMT, APOL6, B4GAT1, BNC2, CABLES1, CBX7, CPM, CTDSP1, CTDSP2, DHTKD1, EMX2OS, FAM174B, FRAT1, FUT3, FUT5, GJA5, GPX8, H1-1, H1-5, HMBS, INPPL1, KLHDC3, LDHA, LOXL1, LOXL2, LRRC20, MALL, MARS1, METTL3, MPP2, MT1B, MT1E, MT1G, MT1H, MT1L, MT1X, MYEOV, NF2, NIF3L1, OLFML3, ORAI2, P2RY6, P3H4, PAFAH1B1, PGPEP1, PKDCC, PLAT, PLEKHA2, PODXL, POLE2, PRPS1, RMI2, RNF26, SAPCD1, SKP2, SLC1A6, SLC25A37, SLC27A1, SLC35F3, SPC24, SPG7, TAGLN, TGM2, TNFAIP1, TNS4, TOX2, TRIB2, VAV3, WDR90, XYLT2, ZFYVE26, ZHX3, ZNF652, ZNF704 (PMID 23370395)

The compound results in increased expression of protein:
- GADD45A, PPARG, TP53 (PMID 15961301)
- PTGS2 (PMID 12672646)

The compound results in increased activity of protein:
- PPARA, PPARG (PMID 21597168)
- PON1 (PMID 16216721)

The compound results in decreased expression of protein:
- BCL2 (PMID 15961301)

The compound results in decreased secretion of protein:
- MPO (PMID 20237771)

The compound affects the localization of protein:
- PRKCD (PMID 23941771)

Interactions in context:
- the compound inhibits the reaction [[Tetradecanoylphorbol Acetate co-treated with Calcimycin] results in increased expression of CD69 protein] (PMID 23941771)
- the compound inhibits the reaction [[Tetradecanoylphorbol Acetate co-treated with Calcimycin] results in increased expression of and results in increased secretion of IL2 protein] (PMID 23941771)
- the compound inhibits the reaction [[Tetradecanoylphorbol Acetate co-treated with Calcimycin] results in increased expression of IL2 mRNA] (PMID 23941771)
- the compound inhibits the reaction [[Tetradecanoylphorbol Acetate co-treated with Calcimycin] results in decreased phosphorylation of NFATC2 protein] (PMID 23941771)
- the compound inhibits the reaction [[Tetradecanoylphorbol Acetate co-treated with Calcimycin] results in increased degradation of NFKBIA protein] (PMID 23941771)
- the compound inhibits the reaction [[Tetradecanoylphorbol Acetate co-treated with Calcimycin] results in increased phosphorylation of PRKCD protein] (PMID 23941771)
- the compound inhibits the reaction [Lipopolysaccharides results in increased expression of PTGS2 mRNA] (PMID 21597168)
- Quercetin inhibits the reaction [the compound results in increased expression of PTGS2 mRNA] (PMID 12672646)
- Quercetin inhibits the reaction [the compound results in increased expression of PTGS2 protein] (PMID 12672646)

Effects on cell and tissue processes:
- the compound inhibits the reaction [[Tetradecanoylphorbol Acetate co-treated with Calcimycin] results in increased calcineurin-NFAT signaling cascade], in Jurkat Cells (PMID 23941771)
- the compound inhibits the reaction [[Tetradecanoylphorbol Acetate co-treated with Calcimycin] results in increased ERK1 and ERK2 cascade], in Jurkat Cells (PMID 23941771)
- the compound inhibits the reaction [[Tetradecanoylphorbol Acetate co-treated with Calcimycin] results in increased JNK cascade], in Jurkat Cells (PMID 23941771)
- the compound inhibits the reaction [[Tetradecanoylphorbol Acetate co-treated with Calcimycin] results in increased NIK/NF-kappaB signaling], in Jurkat Cells (PMID 23941771)
- the compound inhibits the reaction [[Tetradecanoylphorbol Acetate co-treated with Calcimycin] results in increased p38MAPK cascade], in Jurkat Cells (PMID 23941771)
- the compound inhibits the reaction [[Tetradecanoylphorbol Acetate co-treated with Calcimycin] results in increased protein phosphorylation], in Jurkat Cells (PMID 23941771)
- the compound inhibits the reaction [[Tetradecanoylphorbol Acetate co-treated with Calcimycin] results in increased T cell activation], in Jurkat Cells (PMID 23941771)

Compound: Plant Oils (MeSH D010938)
